# arginine biosynthesis IV (archaebacteria) (PWY-7400)

Organism: Pseudomonas aeruginosa PAO1
Source: PAMDB

## Proteins
Argininosuccinate synthase (argG, PA3525); Argininosuccinate lyase (argH, PA5263); Aerobic respiration control sensor protein ArcB (arcB, PA5172); Ornithine carbamoyltransferase chain F (argF, PA3537); Carbamoyl-phosphate synthase large chain (carB, PA4756); Carbamoyl-phosphate synthase small chain (carA, PA4758); Acetylglutamate kinase (argB, PA5323); N-acetyl-gamma-glutamyl-phosphate reductase (argC, PA0662); Acetylornithine/succinyldiaminopimelate aminotransferase (argD, PA0895)

## Metabolites
2-oxoglutarate; NADP+; NADPH; H2O; L-glutamine; L-glutamate; ammonium; hydrogen+carbonate; ADP; carbamoyl-phosphate; L-ornithine; phosphate; L-arginine; fumarate; ATP; L-citrulline; L-aspartate; H+; L-arginino-succinate; diphosphate; AMP